Pathway figure: N-WASP regulation
Paper: Regulation of WASP/WAVE proteins. Guillaume Bompard, et al. J Cell Biol. 2004 Sep 27;166(7):957-962. PMC2172026, Figure 1

Caption: Model for N-WASP regulation. Under resting conditions, N-WASP is maintained in an inactive state in the cytosol. Autoinhibition is via interaction of the GBD and the C domain of the VCA module. Alternatively, direct interaction with the basic-rich region could inhibit the activity of a prebound Arp2/3 complex. In response to extracellular stimuli, N-WASP autoinhibition is relieved by the binding of GTP-bound Cdc42 and PtdIns(4,5)P2 (PIP2) or SH3 containing proteins (SH3). In the open conformation, N-WASP can be imported into the nucleus, where it may be retained by FBP11 and regulate gene expression. Alternatively, active N-WASP can stay in the cytosol. Phosphorylation by tyrosine kinases enhances the ability of N-WASP to activate the Arp2/3 complex in cooperation with F-actin, prevents its nuclear import, and may induce—in certain models—its degradation through the proteasome pathway.
